RHEA:81591: dimethylallyl phosphate + FMNH2 = N(5)-dimethylallyl-FMNH2 + phosphate

Participants:
- dimethylallyl phosphate [prenyl phosphate(2−)]: CHEBI:88052; formula C5H9O4P, charge -2; SMILES CC(C)=CCOP(=O)([O-])[O-]
- FMNH2 [FMNH2(2−)]: CHEBI:57618; formula C17H21N4O9P, charge -2; SMILES Cc1cc2c(cc1C)N(C[C@H](O)[C@H](O)[C@H](O)COP(=O)([O-])[O-])c1[nH]c(=O)[nH]c(=O)c1N2
- N(5)-dimethylallyl-FMNH2 [N5-dimethylallyl-FMNH2(2−)]: CHEBI:231955; formula C22H29N4O9P, charge -2; SMILES CC(C)=CCN1c2cc(C)c(C)cc2N(C[C@H](O)[C@H](O)[C@H](O)COP(=O)([O-])[O-])c2[nH]c(=O)[nH]c(=O)c21
- phosphate [hydrogenphosphate]: CHEBI:43474; formula HO4P, charge -2; SMILES O=P([O-])([O-])O
Reaction SMILES (left to right): CC(C)=CCOP(=O)([O-])[O-].CC1=C(C)C=C2C(=C1)NC1=C(NC(=O)NC1=O)N2C[C@H](O)[C@H](O)[C@H](O)COP(=O)([O-])[O-]>>CC(C)=CCN1C2=CC(C)=C(C)C=C2N(C[C@H](O)[C@H](O)[C@H](O)COP(=O)([O-])[O-])C2=C1C(=O)NC(=O)N2.O=P([O-])([O-])O
Status: approved, chemically balanced.
Comment: RHEA:81591 part of RHEA:37743

Literature: PMID:39231435
